DNA topoisomerases, Type I, ATP-independent

Functional roles, each with the reactions it catalyses.

DNA topoisomerase I (EC 5.99.1.2)
  (nothing) <=> DNA replication (rxn13783)

Class: DNA Metabolism > DNA replication